Left side:
- L-phenylalanine [L-phenylalanine zwitterion]: CHEBI:58095; formula C9H11NO2, charge 0; SMILES [NH3+][C@@H](Cc1ccccc1)C(=O)[O-]
- O2 [dioxygen]: CHEBI:15379; formula O2, charge 0; SMILES O=O
- H2O [water]: CHEBI:15377; formula H2O, charge 0; SMILES O
Right side:
- 3-phenylpyruvate [keto-phenylpyruvate]: CHEBI:18005; formula C9H7O3, charge -1; SMILES O=C([O-])C(=O)Cc1ccccc1
- H2O2 [hydrogen peroxide]: CHEBI:16240; formula H2O2, charge 0; SMILES OO
- NH4(+) [ammonium]: CHEBI:28938; formula H4N, charge 1; SMILES [NH4+]
Reaction SMILES (left to right): [NH3+][C@@H](CC1=CC=CC=C1)C(=O)[O-].O=O.[H]O[H]>>O=C([O-])C(=O)CC1=CC=CC=C1.[H]OO[H].[H][N+]([H])([H])[H]
Status: approved, chemically balanced.

Enzymes curated in Swiss-Prot (32 proteins, 28 organisms):
- Agkistrodon laticinctus (Broad-banded copperhead) (Agkistrodon contortrix laticinctus): L-amino-acid oxidase (P0CC16; experimental; PMID:10441379)
- Bothrops alternatus (Urutu) (Rhinocerophis alternatus): L-amino-acid oxidase (P0DI86; experimental; PMID:15142548)
- Bothrops atrox (Barba amarilla) (Fer-de-lance): L-amino-acid oxidase (P0CC17; experimental; PMID:18804547)
- Bothrops jararaca (Jararaca) (Bothrops jajaraca): L-amino-acid oxidase (P0DI88; experimental; PMID:18346051, PMID:19101583)
- Bothrops jararacussu (Jararacussu): L-amino-acid oxidase BjussuLAAO-II (P0DV78; experimental; PMID:30534149); L-amino-acid oxidase BjussuLAAO-I (Q6TGQ9; experimental; PMID:22490662)
- Bothrops leucurus (Whitetail lancehead): L-amino-acid oxidase (P0DI89; experimental; PMID:21539897)
- Bothrops mattogrossensis (Pitviper) (Bothrops neuwiedi mattogrossensis): L-amino-acid oxidase (B3EWI9; experimental; PMID:22438972)
- Bothrops moojeni (Lance-headed viper) (Caissaca): L-amino-acid oxidase BmooLAAO-I (Q6TGQ8; experimental; PMID:17320169, PMID:30534149)
- Bothrops pauloensis (Neuwied's lancehead) (Bothrops neuwiedi pauloensis): L-amino-acid oxidase (B5AR80; experimental; PMID:19135502)
- Bothrops pirajai (Piraja's lancehead): L-amino-acid oxidase (P0C2D1; experimental; PMID:16809041)
- Bungarus fasciatus (Banded krait) (Pseudoboa fasciata): L-amino-acid oxidase (A8QL52; experimental; PMID:19393676)
- Calloselasma rhodostoma (Malayan pit viper) (Agkistrodon rhodostoma): L-amino-acid oxidase (P81382; experimental; PMID:8080286)
- Cerastes cerastes (Horned desert viper): L-amino acid oxidase (P0DQH9; experimental; PMID:30647580); L-amino acid oxidase (X2JCV5; experimental; PMID:25009089)
- Crotalus adamanteus (Eastern diamondback rattlesnake): L-amino-acid oxidase (O93364; experimental; PMID:6067195)
- Crotalus durissus terrificus (South American rattlesnake): L-amino acid oxidase bordonein-L (C0HJE7; experimental; PMID:31078582)
- Daboia russelii (Russel's viper) (Vipera russelii): L-amino-acid oxidase (G8XQX1; experimental; PMID:21802487); L-amino-acid oxidase L2 (P0DI90; experimental; PMID:18384385); L-amino-acid oxidase L1 (P86535; experimental; PMID:18384385)
- Daboia siamensis (Eastern Russel's viper) (Daboia russelii siamensis): L-amino-acid oxidase (Q4F867; experimental; PMID:19523971)
- Hebeloma cylindrosporum: L-amino-acid oxidase 4 (S4S6Z0; physiological direction left-to-right; experimental; PMID:30631897, PMID:32653636, PMID:39152524, PMID:32852125)
- Homo sapiens (Human): IL4I1, L-amino-acid oxidase (Q96RQ9; physiological direction left-to-right; experimental; PMID:17356132, PMID:25767141, PMID:26673964, PMID:31812258, PMID:32818467)
- Lachesis muta (South American bushmaster): L-amino acid oxidase Lm29 (J7H670; experimental; PMID:22963728)
- Macrovipera lebetinus (Levantine viper) (Vipera lebetina): L-amino-acid oxidase (P81375; experimental; PMID:16828829)
- Mus musculus (Mouse): Il4i1, L-amino-acid oxidase (O09046; physiological direction left-to-right; experimental; PMID:15383589)
- Naja kaouthia (Monocled cobra) (Naja siamensis): L-amino-acid oxidase (P0C2D4; experimental; PMID:1612186)
- Naja oxiana (Central Asian cobra) (Oxus cobra): L-amino-acid oxidase (P0DI91; experimental; PMID:18294891)
- Ophiophagus hannah (King cobra) (Naja hannah): L-amino-acid oxidase (P81383; experimental; PMID:2044840)
- Rhodococcus opacus (Nocardia opaca): L-amino acid oxidase (Q8VPD4; experimental)
- Vipera berus berus (Common viper): L-amino-acid oxidase (P0C2D7; experimental; PMID:16574513)
- Mus spretus (Western Mediterranean mouse) (Mus musculus spretus): Il4i1, L-amino-acid oxidase (O08615; physiological direction left-to-right; by similarity)

Literature: PMID:39152524, PMID:24738050, PMID:18504575, PMID:22490662

These participants make up RHEA:61240: L-phenylalanine + O2 + H2O = 3-phenylpyruvate + H2O2 + NH4(+)
Gene Ontology function: GO:0106329 L-phenylalaine oxidase activity
Cross-references: Reactome R-HSA-2160492.4; KEGG R00689
Specific form of: an L-alpha-amino acid + O2 + H2O = a 2-oxocarboxylate + H2O2 + NH4(+) (RHEA:13781)
